DA complex
Homo sapiens, CORUM

DA is a multiprotein complex consisting of TFIID complex and TFIIA complex.

Synonyms: TFIID-TFIIA complex
Functions: DNA binding; nucleus; DNA-templated transcription initiation; regulation of DNA-templated transcription; regulation of RNA biosynthetic process
Purification: chromatography technology
Reference: PMID 2247058

Subunits (15):
- GTF2A1 (general transcription factor IIA subunit 1): Transcription initiation factor IIA subunit 1
- GTF2A2 (general transcription factor IIA subunit 2): Transcription initiation factor IIA subunit 2
- TAF1 (TATA-box binding protein associated factor 1): Transcription initiation factor TFIID subunit 1
- TAF10 (TATA-box binding protein associated factor 10): Transcription initiation factor TFIID subunit 10
- TAF11 (TATA-box binding protein associated factor 11): Transcription initiation factor TFIID subunit 11
- TAF12 (TATA-box binding protein associated factor 12): Transcription initiation factor TFIID subunit 12
- TAF13 (TATA-box binding protein associated factor 13): Transcription initiation factor TFIID subunit 13
- TAF2 (TATA-box binding protein associated factor 2): Transcription initiation factor TFIID subunit 2
- TAF3 (TATA-box binding protein associated factor 3): Transcription initiation factor TFIID subunit 3
- TAF4 (TATA-box binding protein associated factor 4): Transcription initiation factor TFIID subunit 4
- TAF5 (TATA-box binding protein associated factor 5): Transcription initiation factor TFIID subunit 5
- TAF6 (TATA-box binding protein associated factor 6): Transcription initiation factor TFIID subunit 6
- TAF7 (TATA-box binding protein associated factor 7): Transcription initiation factor TFIID subunit 7
- TAF9 (TATA-box binding protein associated factor 9): Transcription initiation factor TFIID subunit 9
- TBP (TATA-box binding protein): TATA-box-binding protein
